Curated lipid reactions of one Lactuca sativa enzyme (SwissLipids):

1. all-trans-violaxanthin + L-ascorbate => H2O + all-trans-antheraxanthin + L-dehydroascorbate (RHEA:15354)
2. L-ascorbate + all-trans-antheraxanthin => L-dehydroascorbate + H2O + zeaxanthin (RHEA:21801)

Together, these records describe VDE1 (Violaxanthin de-epoxidase, chloroplastic, Q40251), Lactuca sativa.